Arachidonic Acid
Luidia clathrata, Comparative Toxicogenomics Database, MeSH D016718

Effects on cell and tissue processes:
- Arachidonic Acid results in increased oocyte maturation, in Oocytes (PMID 6094288)
- Calcium promotes the reaction [Arachidonic Acid results in increased oocyte maturation], in Oocytes (PMID 6094288)
